Possible Homo sapiens genes, matched automatically to the figure's text: PIDD1, MDM2, TP53

Caption: Scheme of the signaling mechanism-mediated apoptosis in pancreatic parenchymal cells during pancreatitis. A: 2 pathways mediate apoptosis in pancreatitis. The mitochondrial pathway is initiated by cytochrome c release followed by caspase activation (). The p53-mediated pathway also stimulates activation of caspases. Inflammatory cells inhibit the p53-mediated pathway but do not affect the mitochondrial pathway. B: detailed scheme of the p53-mediated pathway. Inflammatory cells inhibit this pathway through upregulating Mdm2, a negative regulator of p53.
Paper: Inflammatory cells regulate p53 and caspases in acute pancreatitis. Yuji Nakamura, et al. Am J Physiol Gastrointest Liver Physiol. 2010 Jan;298(1):G92-G100. PMC2806100, Fig. 7
Pathway figure: Scheme of the signaling mechanism-mediated apoptosis in pancreatic parenchymal cells during pancreatitis
